MNXR170880: reaction in the MetaNetX namespace

Reaction: glyoxal + dGTP = N(2)-(1-hydroxy-2-oxoethyl)-dGTP
Mass and charge balanced.
Compounds:
- glyoxal (MNXM11726; chebi:34779), C2H2O2, charge 0, SMILES O=CC=O
- dGTP (MNXM344; chebi:61429), C10H12N5O13P3, charge -4, SMILES NC1=NC2=C(N=CN2[C@H]2C[C@H](O)[C@@H](COP(=O)([O-])OP(=O)([O-])OP(=O)([O-])[O-])O2)C(=O)N1
- N(2)-(1-hydroxy-2-oxoethyl)-dGTP (MNXM746498; chebi:141572), C12H14N5O15P3, charge -4, SMILES O=CC(O)NC1=NC2=C(N=CN2[C@H]2C[C@H](O)[C@@H](COP(=O)([O-])OP(=O)([O-])OP(=O)([O-])[O-])O2)C(=O)N1

The same reaction in each source database:
- Rhea 57216: glyoxal + dGTP = N(2)-(1-hydroxy-2-oxoethyl)-dGTP
